Regulon: MntR regulon
Species: Serratia proteamaculans 568
Database: RegPrecise 3
Biological process: Manganese homeostasis
Effector: Manganese ion, (Mn2+)
Regulator family: DtxR
Regulator locus tag: Spro_1915
Regulog: MntR - Enterobacteriales
Regulator type: Transcription factor
Regulation mode: repressor
Size: 2 genes in 2 operons
Method: comparative genomics reconstruction; positions are relative to the first gene's start codon

Regulated operons:
- mntH. Site: AAGTGTAGCCGATGCTACATTG at -70 (score 5.5). Genes: mntH (Spro_1916): Manganese transporter, NRAMP family.
- mntR. Site: CAATGTAGCATCGGCTACACTT at -181 (score 5.3). Genes: mntR (Spro_1915): Manganese homeostasis transcriptional regulator MntR, DtxR family.
